ModelSEED biochemistry: compounds

Quinapril (cpd04583): formula C25H29N2O5, charge -1, mass 437.0; SMILES CCOC(=O)[C@H](CCc1ccccc1)N[C@@H](C)C(=O)N1Cc2ccccc2C[C@H]1C(=O)[O-]; InChIKey JSDRRTOADPPCHY-HSQYWUDLSA-M; KEGG C07398
Pralidoxime (cpd04584): formula C7H8N2O, charge 0, mass 137.0; SMILES CN1C=CC=CC1=C=NO; InChIKey KVBGNKVVUDLETI-UHFFFAOYSA-N; KEGG C07400
Procainamide (cpd04585): formula C13H22N3O, charge 1, mass 236.0; SMILES CC[NH+](CC)CCNC(=O)c1ccc(N)cc1; InChIKey REQCZEXYDRLIBE-UHFFFAOYSA-O; KEGG C07401
Procarbazine (cpd04586): formula C12H19N3O, charge 0, mass 222.0; SMILES CNNCc1ccc(C(=O)NC(C)C)cc1; InChIKey CPTBDICYNRMXFX-UHFFFAOYSA-N; KEGG C07402
Prochlorperazine (cpd04587): formula C20H25ClN3S, charge 1, mass 373.0; SMILES CN1CC[NH+](CCCN2c3ccccc3Sc3ccc(Cl)cc32)CC1; InChIKey WIKYUJGCLQQFNW-UHFFFAOYSA-O; KEGG C07403; MetaCyc CPD-10433
Promethazine (cpd04588): formula C17H21N2S, charge 1, mass 285.0; SMILES CC(CN1c2ccccc2Sc2ccccc21)[NH+](C)C; InChIKey PWWVAXIEGOYWEE-UHFFFAOYSA-O; synonyms 10-(2-Dimethylaminopropyl)phenothiazine; KEGG C07404
Propiomazine (cpd04589): formula C20H25N2OS, charge 1, mass 341.0; SMILES CCC(=O)c1ccc2c(c1)N(CC(C)[NH+](C)C)c1ccccc1S2; InChIKey UVOIBTBFPOZKGP-UHFFFAOYSA-O; KEGG C07405
Propoxyphene (cpd04590): formula C22H30NO2, charge 1, mass 340.0; SMILES CCC(=O)OC(Cc1ccccc1)(c1ccccc1)[C@H](C)C[NH+](C)C; InChIKey XLMALTXPSGQGBX-GCJKJVERSA-O; KEGG C07406
Propranolol (cpd04591): formula C16H22NO2, charge 1, mass 260.0; SMILES CC(C)[NH2+]CC(O)COc1cccc2ccccc12; InChIKey AQHHHDLHHXJYJD-UHFFFAOYSA-O; KEGG C07407
Protriptyline (cpd04592): formula C19H22N, charge 1, mass 264.0; SMILES C[NH2+]CCCC1c2ccccc2C=Cc2ccccc21; InChIKey BWPIARFWQZKAIA-UHFFFAOYSA-O; KEGG C07408
Pyrantel (cpd04593): formula C11H15N2S, charge 1, mass 207.0; SMILES CN1CCC[NH+]=C1/C=C/c1cccs1; InChIKey YSAUAVHXTIETRK-AATRIKPKSA-O; KEGG C07409
Pyridostigmine (cpd04594): formula C9H13N2O2, charge 1, mass 181.0; SMILES CN(C)C(=O)Oc1ccc[n+](C)c1; InChIKey RVOLLAQWKVFTGE-UHFFFAOYSA-N; KEGG C07410
Paramethadione (cpd04595): formula C7H11NO3, charge 0, mass 157.0; SMILES CCC1(C)OC(=O)N(C)C1=O; InChIKey VQASKUSHBVDKGU-UHFFFAOYSA-N; KEGG C07411
Pyrvinium (cpd04596): formula C26H28N3, charge 1, mass 382.0; SMILES Cc1cc(C=Cc2ccc3cc(N(C)C)ccc3[n+]2C)c(C)n1-c1ccccc1; InChIKey QMHSXPLYMTVAMK-UHFFFAOYSA-N; KEGG C07412
Paramethasone (cpd04597): formula C22H29FO5, charge 0, mass 392.0; SMILES C[C@@H]1C[C@H]2[C@@H]3C[C@H](F)C4=CC(=O)C=C[C@]4(C)[C@H]3[C@@H](O)C[C@]2(C)[C@@]1(O)C(=O)CO; InChIKey MKPDWECBUAZOHP-AFYJWTTESA-N; KEGG C07413
Pargyline (cpd04598): formula C11H14N, charge 1, mass 159.0; SMILES C#CC[NH+](C)Cc1ccccc1; InChIKey DPWPWRLQFGFJFI-UHFFFAOYSA-O; synonyms N-methyl-N-2-propynylbenzylamine; N-methyl-N-propargylbenzylamine; Eudatin; Eutonyl; Paragyline; Pargylamine; Supirdyl; KEGG C07414; MetaCyc CPD-13898
Paroxetine (cpd04599): formula C19H21FNO3, charge 1, mass 329.0; SMILES Fc1ccc([C@@H]2CC[NH2+]C[C@H]2COc2ccc3c(c2)OCO3)cc1; InChIKey AHOUBRCZNHFOSL-YOEHRIQHSA-O; KEGG C07415
Penbutolol (cpd04600): formula C18H30NO2, charge 1, mass 292.0; SMILES CC(C)(C)[NH2+]C[C@H](O)COc1ccccc1C1CCCC1; InChIKey KQXKVJAGOJTNJS-HNNXBMFYSA-O; KEGG C07416
Penciclovir (cpd04601): formula C10H15N5O3, charge 0, mass 253.0; SMILES Nc1nc2c(ncn2CCC(CO)CO)c(=O)[nH]1; InChIKey JNTOCHDNEULJHD-UHFFFAOYSA-N; KEGG C07417
Penicillamine (cpd04602): formula C5H11NO2S, charge 0, mass 149.0; SMILES CC(C)(S)[C@@H]([NH3+])C(=O)[O-]; InChIKey VVNCNSJFMMFHPL-VKHMYHEASA-N; synonyms 2-amino-3-mercapto-3-methylbutyric acid; 3,3-dimethylcysteine; D,L-penicillamine; DL-3-mercaptovaline; beta-mercaptovaline; KEGG C07418; MetaCyc CPD0-1577
Pentamidine (cpd04603): formula C19H26N4O2, charge 2, mass 342.0; SMILES NC(=[NH2+])c1ccc(OCCCCCOc2ccc(C(N)=[NH2+])cc2)cc1; InChIKey XDRYMKDFEDOLFX-UHFFFAOYSA-P; KEGG C07420; MetaCyc CPD-20897
Pentazocine (cpd04604): formula C19H28NO, charge 1, mass 285.0; SMILES CC(C)=CC[NH+]1CC[C@@]2(C)c3cc(O)ccc3C[C@@H]1[C@@H]2C; InChIKey VOKSWYLNZZRQPF-GDIGMMSISA-O; KEGG C07421
Pentobarbital (cpd04605): formula C11H18N2O3, charge 0, mass 226.0; SMILES CCCC(C)C1(CC)C(=O)NC(=O)NC1=O; InChIKey WEXRUCMBJFQVBZ-UHFFFAOYSA-N; synonyms 5-Ethyl-5-(1-methylbutyl)-2,4,6(1H,3H,5H)-pyrimidinetrione; KEGG C07422
Pentobarbital sodium (cpd04606): formula C11H17N2NaO3, charge 0, mass 23.0; SMILES CCCC(C)C1(CC)C(=O)NC(=O)N=C1[O-].[Na+]; InChIKey QGMRQYFBGABWDR-UHFFFAOYSA-M; KEGG C07423
Pentoxifylline (cpd04607): formula C13H18N4O3, charge 0, mass 278.0; SMILES CC(=O)CCCCn1c(=O)c2c(ncn2C)n(C)c1=O; InChIKey BYPFEZZEUUWMEJ-UHFFFAOYSA-N; KEGG C07424
Pergolide (cpd04608): formula C19H27N2S, charge 1, mass 314.0; SMILES CCC[NH+]1C[C@H](CSC)C[C@@H]2c3cccc4[nH]cc(c34)C[C@H]21; InChIKey YEHCICAEULNIGD-MZMPZRCHSA-O; KEGG C07425
Perphenazine (cpd04609): formula C21H27ClN3OS, charge 1, mass 403.0; SMILES OCCN1CC[NH+](CCCN2c3ccccc3Sc3ccc(Cl)cc32)CC1; InChIKey RGCVKNLCSQQDEP-UHFFFAOYSA-O; synonyms 4-(3-(2-Chlorophenothiazin-10-YL)propyl)-1-piperazineethanol; KEGG C07427
Phenacemide (cpd04610): formula C9H10N2O2, charge 0, mass 178.0; SMILES NC(=O)NC(=O)Cc1ccccc1; InChIKey XPFRXWCVYUEORT-UHFFFAOYSA-N; KEGG C07428
Phenazopyridine (cpd04611): formula C11H11N5, charge 0, mass 213.0; SMILES Nc1ccc(/N=N/c2ccccc2)c(N)n1; InChIKey QPFYXYFORQJZEC-FOCLMDBBSA-N; synonyms 3-(Phenylazo)-2,6-pyridinediamine; KEGG C07429
Phenelzine (cpd04612): formula C8H12N2, charge 0, mass 137.0; SMILES NNCCc1ccccc1; InChIKey RMUCZJUITONUFY-UHFFFAOYSA-N; synonyms Fenelzyna; Fenelzyne; Nardil; Phenelzinum; beta-phenylethylhydrazine; phenethylhydrazine; KEGG C07430; MetaCyc CPD-13895
Phenmetrazine (cpd04613): formula C11H16NO, charge 1, mass 177.0; SMILES CC1[NH2+]CCOC1c1ccccc1; InChIKey OOBHFESNSZDWIU-UHFFFAOYSA-O; KEGG C07432
Preludin (cpd04614): formula C11H16ClNO, charge 0, mass 177.0; SMILES CC1[NH2+]CCOC1c1ccccc1.[Cl-]; InChIKey VJNXVAVKCZJOFQ-UHFFFAOYSA-N; synonyms Phenmetrazine hydrochloride; KEGG C07433
Phenobarbital (cpd04615): formula C12H12N2O3, charge 0, mass 232.0; SMILES CCC1(c2ccccc2)C(=O)NC(=O)NC1=O; InChIKey DDBREPKUVSBGFI-UHFFFAOYSA-N; synonyms 5-ethyl-5-phenylpyrimidine-2,4,6(1H,3H,5H)-trione; phenobarb; phenobarbitone; KEGG C07434; MetaCyc CPD-20313
Phenoxybenzamine (cpd04616): formula C18H23ClNO, charge 1, mass 304.0; SMILES CC(COc1ccccc1)[NH+](CCCl)Cc1ccccc1; InChIKey QZVCTJOXCFMACW-UHFFFAOYSA-O; KEGG C07435
Phensuximide (cpd04617): formula C11H11NO2, charge 0, mass 189.0; SMILES Cn1c(O)cc(-c2ccccc2)c1O; InChIKey HKISVIYTVBXSEX-UHFFFAOYSA-N; KEGG C07437
Phentermine (cpd04618): formula C10H16N, charge 1, mass 150.0; SMILES CC(C)([NH3+])Cc1ccccc1; InChIKey DHHVAGZRUROJKS-UHFFFAOYSA-O; synonyms alpha,alpha-Dimethylphenethylamine; duromine; fastin; ionamin; lipopill; mirapront; ortetamine; KEGG C07438; MetaCyc CPD-7657
Phenbutazone (cpd04619): formula C19H20N2O2, charge 0, mass 308.0; SMILES CCCCc1c(O)n(-c2ccccc2)n(-c2ccccc2)c1=O; InChIKey PKYKNPLSFOKASK-UHFFFAOYSA-N; synonyms 3,5-Dioxo-1,2-diphenyl-4-n-butylpyrazolidine; 4-BUTYL-1,2-DIPHENYL-PYRAZOLIDINE-3,5-DIONE; 4-butyl-1,2-diphenylpyrazolidine-3,5-dione; 4-n-Butyl-1,2-diphenyl-3,5-pyrazolidinedione; Phenylbutazon; Phenylbutazone; fenilbutazona; phenylbutazone; KEGG C07440; MetaCyc CPD-25143
Phenylephrine (cpd04620): formula C9H14NO2, charge 1, mass 168.0; SMILES C[NH2+]C[C@H](O)c1cccc(O)c1; InChIKey SONNWYBIRXJNDC-VIFPVBQESA-O; KEGG C07441
Phenytoin (cpd04621): formula C15H12N2O2, charge 0, mass 252.0; SMILES O=C1NC(=O)C(c2ccccc2)(c2ccccc2)N1; InChIKey CXOFVDLJLONNDW-UHFFFAOYSA-N; KEGG C07443; MetaCyc CPD-16703
Pindolol (cpd04622): formula C14H21N2O2, charge 1, mass 249.0; SMILES CC(C)[NH2+]CC(O)COc1cccc2[nH]ccc12; InChIKey JZQKKSLKJUAGIC-UHFFFAOYSA-O; KEGG C07445
Burimamide (cpd04625): formula C9H17N4S, charge 1, mass 212.0; SMILES CNC(=S)NCCCCc1c[nH]c[nH+]1; InChIKey HXRBAVXGYZUSED-UHFFFAOYSA-O; KEGG C07448
Metiamide (cpd04626): formula C9H17N4S2, charge 1, mass 244.0; SMILES CNC(=S)NCCSCc1[nH]c[nH+]c1C; InChIKey FPBPLBWLMYGIQR-UHFFFAOYSA-O; KEGG C07449
Dexmedetomidine (cpd04627): formula C13H17N2, charge 1, mass 200.0; SMILES Cc1cccc([C@H](C)c2c[nH]c[nH+]2)c1C; InChIKey CUHVIMMYOGQXCV-NSHDSACASA-O; KEGG C07450
Moxonidine (cpd04628): formula C9H13ClN5O, charge 1, mass 242.0; SMILES COc1nc(C)nc(Cl)c1NC1=[NH+]CCN1; InChIKey WPNJAUFVNXKLIM-UHFFFAOYSA-O; KEGG C07451
Tizanidine (cpd04629): formula C9H9ClN5S, charge 1, mass 254.0; SMILES Clc1ccc2nsnc2c1NC1=[NH+]CCN1; InChIKey XFYDIVBRZNQMJC-UHFFFAOYSA-O; KEGG C07452
Epinine (cpd04630): formula C9H14NO2, charge 1, mass 168.0; SMILES C[NH2+]CCc1ccc(O)c(O)c1; InChIKey NGKZFDYBISXGGS-UHFFFAOYSA-O; synonyms Deoxyepinephrine; KEGG C07453
N-Guanylhistamine (cpd04631): formula C6H13N5, charge 2, mass 154.0; SMILES NC(=[NH2+])NCCc1c[nH]c[nH+]1; InChIKey SDMTWUOOTPJPAH-UHFFFAOYSA-P; KEGG C07454
Isosorbide dinitrate (cpd04633): formula C6H8N2O8, charge 0, mass 236.0; SMILES O=[N+]([O-])O[C@H]1CO[C@H]2[C@@H]1OC[C@H]2O[N+](=O)[O-]; InChIKey MOYKHGMNXAOIAT-JGWLITMVSA-N; KEGG C07456
Amyl nitrite (cpd04634): formula C5H11NO2, charge 0, mass 117.0; SMILES CC(C)CCON=O; InChIKey OWFXIOWLTKNBAP-UHFFFAOYSA-N; synonyms Isoamyl nitrite; KEGG C07457
Sulfamine (cpd04635): formula C6H8N2O2S, charge 0, mass 172.0; SMILES Nc1ccc(S(N)(=O)=O)cc1; InChIKey FDDDEECHVMSUSB-UHFFFAOYSA-N; synonyms Prontosil album; Sulfanilamide; sulfanilamide; KEGG C07458; MetaCyc CPD0-2631
Diclofenamide (cpd04636): formula C6H6Cl2N2O4S2, charge 0, mass 304.0; SMILES NS(=O)(=O)c1cc(Cl)c(Cl)c(S(N)(=O)=O)c1; InChIKey GJQPMPFPNINLKP-UHFFFAOYSA-N; synonyms Dichlorphenamide; KEGG C07459
Chloraminophenamide (cpd04637): formula C6H8ClN3O4S2, charge 0, mass 285.0; SMILES Nc1cc(Cl)c(S(N)(=O)=O)cc1S(N)(=O)=O; InChIKey IHJCXVZDYSXXFT-UHFFFAOYSA-N; synonyms 4-Amino-6-chloro-1,3-benzenedisulfonamide; KEGG C07460
Chlorothiazide (cpd04638): formula C7H6ClN3O4S2, charge 0, mass 295.0; SMILES NS(=O)(=O)c1cc2c(cc1Cl)N=CNS2(=O)=O; InChIKey JBMKAUGHUNFTOL-UHFFFAOYSA-N; KEGG C07461
Terfenadine (cpd04639): formula C32H42NO2, charge 1, mass 471.0; SMILES CC(C)(C)c1ccc(C(O)CCC[NH+]2CCC(C(O)(c3ccccc3)c3ccccc3)CC2)cc1; InChIKey GUGOEEXESWIERI-UHFFFAOYSA-O; KEGG C07463; MetaCyc CPD-20527
Ketanserin (cpd04640): formula C22H23FN3O3, charge 1, mass 395.0; SMILES O=C(c1ccc(F)cc1)C1CC[NH+](CCn2c(=O)[nH]c3ccccc3c2=O)CC1; InChIKey FPCCSQOGAWCVBH-UHFFFAOYSA-O; KEGG C07464
Remikiren (cpd04641): formula C33H51N4O6S, charge 1, mass 630.0; SMILES CC(C)(C)S(=O)(=O)C[C@@H](Cc1ccccc1)C(=O)N[C@@H](Cc1c[nH]c[nH+]1)C(=O)N[C@@H](CC1CCCCC1)[C@@H](O)[C@@H](O)C1CC1; InChIKey UXIGZRQVLGFTOU-VQXQMPIVSA-O; synonyms Ro 42-5892; KEGG C07465
A 64662 (cpd04642): formula C35H58N6O6, charge 2, mass 657.0; SMILES COc1ccc(C[C@H](NC(=O)CC(C)(C)[NH3+])C(=O)N[C@@H](Cc2c[nH]c[nH+]2)C(=O)N[C@@H](CC2CCCCC2)[C@@H](O)[C@@H](O)CC(C)C)cc1; InChIKey KQXVERRYBYGQJZ-WRPDIKACSA-P; synonyms Enalkiren; KEGG C07466
Eprosartan (cpd04643): formula C23H23N2O4S, charge -1, mass 422.0; SMILES CCCCc1[nH+]cc(/C=C(\Cc2cccs2)C(=O)[O-])n1Cc1ccc(C(=O)[O-])cc1; InChIKey OROAFUQRIXKEMV-LDADJPATSA-M; KEGG C07467
Irbesartan (cpd04645): formula C25H27N6O, charge -1, mass 428.0; SMILES CCCCC1=NC2(CCCC2)C(=O)N1Cc1ccc(-c2ccccc2-c2nn[n-]n2)cc1; InChIKey YZTMOTXOTDTVTA-UHFFFAOYSA-N; KEGG C07469
Methacholine (cpd04647): formula C8H18NO2, charge 1, mass 160.0; SMILES CC(=O)OC(C)C[N+](C)(C)C; InChIKey NZWOPGCLSHLLPA-UHFFFAOYSA-N; synonyms Acetyl-beta-methylcholine; KEGG C07471
Muscarine (cpd04648): formula C9H20NO2, charge 1, mass 174.0; SMILES C[C@@H]1O[C@H](C[N+](C)(C)C)C[C@H]1O; InChIKey UQOFGTXDASPNLL-XHNCKOQMSA-N; KEGG C07473
Pilocarpine (cpd04649): formula C11H16N2O2, charge 0, mass 208.0; SMILES CC[C@@H]1C(=O)OC[C@@H]1Cc1cncn1C; InChIKey QCHFTSOMWOSFHM-WPRPVWTQSA-N; KEGG C07474; reaction: Pilocarpine => L-Histidine (rxn12063)
Lobeline (cpd04650): formula C22H28NO2, charge 1, mass 337.0; SMILES C[NH+]1[C@@H](CC(=O)c2ccccc2)CCC[C@H]1C[C@H](O)c1ccccc1; InChIKey MXYUKLILVYORSK-HBMCJLEFSA-O; synonyms (-)-Lobeline; KEGG C07475; reaction: Lobeline => 2 H+ + Lobelanine (rxn12074)